Dikicioglu2018 - Genome-scale metabolic model of Saccharomyces cerevisiae including comprehensive iron metabolism network (BioModels MODEL1709260000): Sesquiterpenoid and triterpenoid biosynthesis
Organism: Saccharomyces cerevisiae S288C
1 reaction and 1 gene.
The model assigns no subsystems; reactions are grouped by the KEGG pathway of their KEGG reaction, so a group may be only a fragment of its pathway.

reaction | equation | compartment | EC | gene rule | PMID
r_1011: squalene epoxidase (NADP) | H+ + NADPH + oxygen + squalene -> (S)-2,3-epoxysqualene + H2O + NADP(+) | endoplasmic reticulum | - | ERG1 | 10622712